Category: Calcium transport
Organism: Homo sapiens
Source: UniProt keyword, keyword

Members (109):
ASIC1, ATP2A1, ATP2A2, ATP2A3, ATP2B1, ATP2B2, ATP2B3, ATP2B4, ATP2C1, ATP2C2, BSPRY, CACHD1, CACNA1A, CACNA1B, CACNA1C, CACNA1D, CACNA1E, CACNA1F, CACNA1G, CACNA1H, CACNA1I, CACNA1S, CACNA2D1, CACNA2D2, CACNA2D3, CACNA2D4, CACNB1, CACNB2, CACNB3, CACNB4, CACNG1, CACNG2, CACNG3, CACNG4, CACNG6, CACNG7, CACNG8, CALHM1, CALHM3, CATSPER1, CATSPER2, CATSPER3, CATSPER4, CHRNA10, CHRNA9, CLCA1, CNGA1, CNGA2, CNGA3, CNGA4
CNGB1, CRACR2A, EFHB, ITPR1, ITPR2, ITPR3, LETM1, MCOLN1, MCOLN2, MCU, MCUB, MCUR1, MICU1, ORAI1, ORAI2, ORAI3, PANX1, PKD1L1, PKD1L3, PKD2, PKD2L1, RYR1, RYR2, RYR3, SARAF, SELENOK, SLC24A1, SLC24A2, SLC24A3, SLC24A4, SLC24A5, SLC8A1, SLC8A2, SLC8A3, SLC8B1, SMDT1, STIM1, STIM2, TMCO1, TMEM37, TPCN1, TPCN2, TRPA1, TRPC1, TRPC3, TRPC4, TRPC5, TRPC6, TRPC7, TRPM2
TRPM3, TRPM6, TRPM7, TRPV1, TRPV2, TRPV3, TRPV4, TRPV5, TRPV6